# L-5-Monosubstituted hydantoin
KEGG compound C19825

[Properties]
  Formula: C3H3N2O2R

[Reactions]
  D-5-Monosubstituted hydantoin <=> L-5-Monosubstituted hydantoin (R09704, EC 5.1.99.5)

[Cross-references]
  PubChem: 135626292
